S-adenosyl-L-methionine:(S)-canadine N-methyltransferase
KEGG reaction R08789

Equation
S-Adenosyl-L-methionine + (S)-Canadine <=> S-Adenosyl-L-homocysteine + (S)-cis-N-Methylcanadine

Compounds
* S-Adenosyl-L-methionine (C00019, C15H22N6O5S)
* S-Adenosyl-L-homocysteine (C00021, C14H20N6O5S)
* (S)-cis-N-Methylcanadine (C02915, C21H24NO4)
* (S)-Canadine (C03329, C20H21NO4)

Substrate-product pairs
* S-Adenosyl-L-methionine / S-Adenosyl-L-homocysteine (RC00003)
* (S)-cis-N-Methylcanadine / (S)-Canadine (RC01197)

Pathways
* Isoquinoline alkaloid biosynthesis (map00950)
* Metabolic pathways (map01100)
* Biosynthesis of secondary metabolites (map01110)

Modules
* Noscapine biosynthesis, (S)-reticuline => noscapine (M00946)

Enzymes
* (S)-tetrahydroprotoberberine N-methyltransferase (EC 2.1.1.122)

Orthologs
* (S)-tetrahydroprotoberberine N-methyltransferase (K13396)

Cross-references
* RHEA: 12808
